Ligand: AFD(R)
Type: synthetic organic

Targets:
- S1P1 receptor [S1PR1] (agonist; pEC50 8.4-8.8; human; PMID 11967257)
- S1P3 receptor [S1PR3] (agonist; pEC50 7.8-9.4; human; PMID 11967257)
- S1P4 receptor [S1PR4] (agonist; pEC50 8.3-8.4; human; PMID 11967257, 14732717)
- S1P5 receptor [S1PR5] (agonist; pEC50 8.0-9.7; human; PMID 11967257, 14732717)